Ortholog: KSHV transcription activator ORF45
KEGG ortholog K21859
Symbol: KIE2, ORF45

[Pathways]
* Kaposi sarcoma-associated herpesvirus infection (map05167)
* Viral carcinogenesis (map05203)

[Networks]
* Kaposi sarcoma-associated herpesvirus (KSHV) (nt06164)
* TLR signaling (nt06517)
* KSHV KIE1/2 to TLR3-IRF7 signaling pathway (N00163)

[Functional classification]
* KEGG Orthology (KO) > Brite Hierarchies > Viral protein families > Viral proteins
* Viral proteins > dsDNA viruses > Kaposi's sarcoma-associated herpesvirus (Human herpesvirus 8)

[References]
* Karijolich J et al. Kaposi's sarcoma-associated herpesvirus ORF45 mediates transcriptional activation of the HIV-1 long terminal repeat via RSK2. J Virol 88:7024-35 (2014) doi:10.1128/JVI.00931-14
